Increased, liposarcoma
Key event 1036, AOP-Wiki

Level of organisation: Tissue
Organ: adipose tissue
Component: object liposarcoma (D008080), action increased
Upstream events: Increased, proliferation of mesenchymal cells

Part of:
- PPARgamma activation leading to sarcomas in rats, mice, and hamsters (AOP 163, as key event)